HSPA4: innate immunity interactions
Curated in InnateDB. Organism: Homo sapiens.

GRK5 physically associates with HSPA4 (physical association). pull down, epithelial cell, breast adenocarcinoma cell line, PMID 22952844